CAPNS1 (calpain, small subunit 1)
Signalling relations curated in SPIKE. Organism: Homo sapiens.

- Member of: Calpains (family); m-calpain (complex); u-calpain (complex)
- Downstream: CAPNS1 activates (+) CAPN2 by physical interaction [Tan 2006, PMID 16597616]
- Interacts with: TERF1 (IP) [PMID 16169070]; DRG1 (IP) [PMID 16169070]; LRRCC1 (Y2H) [PMID 16169070, 17145710]; IL2RG (IP) [PMID 16189514]; ARR3 (IP) [PMID 16169070]; GET4 (IP) [PMID 16169070]; CFTR (Y2H) [PMID 17145710]; ATP5MF (IP) [PMID 16169070]; CAPN2 (Y2H) [PMID 10639123, 17145710]; RAB1A (IP) [PMID 16169070]; CDK4 (IP) [PMID 16169070]; CAST (IP) [PMID 16189514]; GNB2 (IP) [PMID 16169070]; CAPN1 (IP) [PMID 16189514]